Organism: Staphylococcus epidermidis (strain ATCC 35984 / DSM 28319 / BCRC 17069 / CCUG 31568 / BM 3577 / RP62A)

Sub-pathway: 5-aminolevulinate from L-glutamyl-tRNA(Glu)
Step 1 of 2: Glutamyl-tRNA reductase, gene hemA (SERP1236), UniProt Q5HNN1, EC 1.2.1.70
  (S)-4-amino-5-oxopentanoate + tRNA(Glu) + NADP(+) = L-glutamyl-tRNA(Glu) + NADPH + H(+) [RHEA:12344]
  Evidence for the pathway: by sequence model
Step 2 of 2: Glutamate-1-semialdehyde 2,1-aminomutase 1, gene hemL1 (SERP1231), UniProt Q5HNN6, EC 5.4.3.8
  (S)-4-amino-5-oxopentanoate = 5-aminolevulinate [RHEA:14265]
  Cofactors: pyridoxal 5'-phosphate
  Location: Cytoplasm
  Evidence for the pathway: by sequence model
Step 2 of 2: Glutamate-1-semialdehyde 2,1-aminomutase 2, gene hemL2 (SERP1401), UniProt Q5HN71, EC 5.4.3.8
  (S)-4-amino-5-oxopentanoate = 5-aminolevulinate [RHEA:14265]
  Cofactors: pyridoxal 5'-phosphate
  Location: Cytoplasm
  Evidence for the pathway: by sequence model

Sub-pathway: coproporphyrinogen-III from 5-aminolevulinate
Step 1 of 4: Delta-aminolevulinic acid dehydratase, gene hemB (SERP1232), UniProt Q5HNN5, EC 4.2.1.24
  2 5-aminolevulinate = porphobilinogen + 2 H2O + H(+) [RHEA:24064]
  Cofactors: Zn(2+)
  Function: Catalyzes an early step in the biosynthesis of tetrapyrroles. Binds two molecules of 5-aminolevulinate per subunit, each at a distinct site, and catalyzes their condensation to form porphobilinogen (By similarity).
Step 2 of 4: Porphobilinogen deaminase, gene hemC (SERP1234), UniProt Q5HNN3, EC 2.5.1.61
  4 porphobilinogen + H2O = hydroxymethylbilane + 4 NH4(+) [RHEA:13185]
  Cofactors: dipyrromethane
  Evidence for the pathway: by sequence model
Step 4 of 4: Uroporphyrinogen decarboxylase, gene hemE (SERP1368), UniProt Q5HNA4, EC 4.1.1.37
  uroporphyrinogen III + 4 H(+) = coproporphyrinogen III + 4 CO2 [RHEA:19865]
  Location: Cytoplasm
  Function: Catalyzes the decarboxylation of four acetate groups of uroporphyrinogen-III to yield coproporphyrinogen-III.
  Evidence for the pathway: by sequence model

Pathway: protoporphyrin-IX biosynthesis (porphyrin-containing compound metabolism) in Staphylococcus epidermidis (strain ATCC 35984 / DSM 28319 / BCRC 17069 / CCUG 31568 / BM 3577 / RP62A).
